A pathway curated in 13 organisms.

Members:
- 4-hydroxy-2-oxovalerate aldolase (EC 4.1.3.39), 3 proteins: (S)-4-hydroxy-2-oxopentanoate = acetaldehyde + pyruvate
- Biphenyl 2,3-dioxygenase, ferredoxin component, 1 protein
- Biphenyl 2,3-dioxygenase, ferredoxin reductase component (EC 1.18.1.3), 1 protein: 2 reduced [2Fe-2S]-[ferredoxin] + NAD(+) + H(+) = 2 oxidized [2Fe-2S]-[ferredoxin] + NADH
- Biphenyl dioxygenase system ferredoxin--NAD(+) reductase component (EC 1.18.1.3), 1 protein: 2 reduced [2Fe-2S]-[ferredoxin] + NAD(+) + H(+) = 2 oxidized [2Fe-2S]-[ferredoxin] + NADH

Sub-pathway: 2-hydroxy-2,4-pentadienoate and benzoate from biphenyl
Step 1 of 4:
- Biphenyl dioxygenase subunit alpha (EC 1.14.12.18), 4 proteins: biphenyl + NADH + O2 + H(+) = (2R,3S)-3-phenylcyclohexa-3,5-diene-1,2-diol + NAD(+)
- Biphenyl dioxygenase subunit beta (EC 1.14.12.18), 3 proteins: biphenyl + NADH + O2 + H(+) = (2R,3S)-3-phenylcyclohexa-3,5-diene-1,2-diol + NAD(+)
- Biphenyl 2,3-dioxygenase subunit alpha (EC 1.14.12.18), 1 protein: biphenyl + NADH + O2 + H(+) = (2R,3S)-3-phenylcyclohexa-3,5-diene-1,2-diol + NAD(+)
- Biphenyl 2,3-dioxygenase subunit beta (EC 1.14.12.18), 1 protein: biphenyl + NADH + O2 + H(+) = (2R,3S)-3-phenylcyclohexa-3,5-diene-1,2-diol + NAD(+)
Step 2 of 4:
- Cis-2,3-dihydrobiphenyl-2,3-diol dehydrogenase (EC 1.3.1.56), 6 proteins: (2R,3S)-3-phenylcyclohexa-3,5-diene-1,2-diol + NAD(+) = biphenyl-2,3-diol + NADH + H(+)
Step 3 of 4:
- Biphenyl-2,3-diol 1,2-dioxygenase (EC 1.13.11.39), 4 proteins: biphenyl-2,3-diol + O2 = 2-hydroxy-6-oxo-6-phenylhexa-2,4-dienoate + H(+)
- Biphenyl-2,3-diol 1,2-dioxygenase 1 (EC 1.13.11.39), 1 protein: biphenyl-2,3-diol + O2 = 2-hydroxy-6-oxo-6-phenylhexa-2,4-dienoate + H(+)
- Biphenyl-2,3-diol 1,2-dioxygenase 2 (EC 1.13.11.39), 1 protein: biphenyl-2,3-diol + O2 = 2-hydroxy-6-oxo-6-phenylhexa-2,4-dienoate + H(+)
- Biphenyl-2,3-diol 1,2-dioxygenase 3 (EC 1.13.11.39), 1 protein: biphenyl-2,3-diol + O2 = 2-hydroxy-6-oxo-6-phenylhexa-2,4-dienoate + H(+)
- Manganese-dependent 2,3-dihydroxybiphenyl 1,2-dioxygenase (EC 1.13.11.39), 1 protein: biphenyl-2,3-diol + O2 = 2-hydroxy-6-oxo-6-phenylhexa-2,4-dienoate + H(+)
Step 4 of 4:
- 2-hydroxy-6-oxo-6-phenylhexa-2,4-dienoate hydrolase (EC 3.7.1.8), 8 proteins: 2,6-dioxo-6-phenylhexa-3-enoate + H2O = 2-oxopent-4-enoate + benzoate + H(+)

Pathway: biphenyl degradation (xenobiotic degradation).
